Published model iRS1563: Betalain biosynthesis
Organism: Zea mays
1 reaction and 2 genes.
The model file names no subsystems; reactions are grouped by the subsystem or pathway that their identifiers have in BiGG, VMH, KEGG or MetaCyc, so a group may be only a fragment of its pathway.

- H+ + Betanin + 1-O-Feruloyl-beta-D-glucose <=> D-Glucose + Lampranthin II in the cytoplasm. 1-O-feruloyl-beta-D-glucose:betanin feruloyltransferase, encoded by LOC100280420 [GRMZM2G431708] or LOC100273876 [GRMZM2G041694].